Curated chemical-gene interactions, Comparative Toxicogenomics Database
Organism: Homo sapiens

The compound results in decreased expression of protein:
- ACTA2, DES (PMID 28157488)

The compound results in increased expression of protein:
- RBP1 (PMID 28157488)

Interactions in context:
- diallyl trisulfide inhibits the reaction [the compound results in decreased expression of ACTA2 protein] (PMID 28157488)
- diallyl trisulfide inhibits the reaction [the compound results in decreased expression of DES protein] (PMID 28157488)
- the compound inhibits the reaction [MT1G protein results in decreased susceptibility to Cisplatin] (PMID 22639083)
- the compound inhibits the reaction [MT1X protein results in decreased susceptibility to Cisplatin] (PMID 22639083)
- diallyl trisulfide inhibits the reaction [the compound results in increased expression of RBP1 protein] (PMID 28157488)

Effects on cell and tissue processes:
- diallyl trisulfide inhibits the reaction [the compound results in increased lipid oxidation], in Chorionic Villi, Arteries (PMID 28157488)
- diallyl trisulfide inhibits the reaction [[the compound results in increased lipid oxidation] which results in increased abundance of 4-hydroxy-2-nonenal], in Chorionic Villi, Arteries (PMID 28157488)
- the compound results in increased lipid oxidation, in Chorionic Villi, Arteries (PMID 28157488)
- [the compound results in increased lipid oxidation] which results in increased abundance of 4-hydroxy-2-nonenal, in Chorionic Villi, Arteries (PMID 28157488)

Compound: propargylglycine (MeSH C009055)
